One subsystem of iYS854, a genome-scale metabolic model of Staphylococcus aureus subsp. aureus USA300_TCH1516: 82 reactions and 67 genes.

- H2O + Lactose-6-phosphate <-> D-Galactose 6-phosphate + Beta-D-Glucose in the cytosol. 6-phospho-beta-galactosidase, encoded by USA300HOU_RS11865.
- D-Galactose 6-phosphate <-> D-Tagatose 6-phosphate in the cytosol. Galactose-6-phosphate isomerase, encoded by LacA [USA300HOU_2188] and LacB [USA300HOU_2187].
- Galactitol 1-phosphate + NAD+ <-> H+ + NADH + D-Tagatose 6-phosphate in the cytosol. Galactitol-1-phosphate dehydrogenase (EC 1.1.1.251), encoded by USA300HOU_RS01290.
- ATP + D-Tagatose 6-phosphate -> ADP + D-Tagatose 1,6-biphosphate in the cytosol. Tagatose-6-phosphate kinase, encoded by USA300HOU_RS11880 and USA300HOU_RS11885.
- D-Tagatose 1,6-biphosphate <-> Dihydroxyacetone phosphate + Glyceraldehyde 3-phosphate in the cytosol. Tagatose-bisphosphate aldolase (EC 4.1.2.40), encoded by USA300HOU_RS11880.
- ATP + Beta-D-Glucose -> ADP + Beta D glucose 6 phosphate in the cytosol. ATP D-glucose 6-phosphotransferase, encoded by USA300HOU_RS08260.
- Beta D glucose 6 phosphate + NADP+ -> 6-phospho-D-glucono-1,5-lactone + H+ + NADPH in the cytosol. Beta-D-Glucose-6-phosphate NADP+ 1-oxoreductase (EC 1.1.1.363, 1.1.1.49), encoded by USA300HOU_RS08045.
- Beta D glucose 6 phosphate -> D-Fructose 6-phosphate in the cytosol. Glucose 6 phosphate isomerase (EC 5.3.1.9), encoded by USA300HOU_RS04775.
- Arabino-3-hexulose-6-P <-> D-Fructose 6-phosphate in the cytosol. Arabino-3-hexulose-6-P Isomerase, encoded by USA300HOU_RS02995.
- D-Fructose 6-phosphate + L-Glutamine <-> D-Glucosamine 6-phosphate + L-Glutamate in the cytosol. Glutamine-fructose-6-phosphate transaminase (EC 2.6.1.16), encoded by USA300HOU_RS11625.
- D-Glucosamine 6-phosphate + H2O -> D-Fructose 6-phosphate + Ammonium in the cytosol. Glucosamine-6-phosphate deaminase (EC 3.5.99.6), encoded by USA300HOU_RS02985.
- 2-Oxoglutarate + Beta-Alanine <-> L-Glutamate + Malonate semialdehyde in the cytosol. 3-Aminopropanoate 2-oxoglutarate aminotransferase, encoded by USA300HOU_RS14115.
- ATP + L-Glutamate + 5,6,7,8-Tetrahydrofolate -> ADP + H+ + Phosphate + Tetrahydrofolyl Glu 2 in the cytosol. TetrahydrofolateL glutamate gamma ligase  ADP forming (EC 6.3.2.17), encoded by USA300HOU_RS08805.
- CoA + Malonate semialdehyde + NAD+ -> Acetyl-CoA + CO2 + NADH in the cytosol. Methylmalonate-semialdehyde dehydrogenase (malonic semialdehyde) (EC 1.2.1.18, 1.2.1.27), no gene assigned.
- Acetyl adenylate + CoA <-> Acetyl-CoA + AMP in the cytosol. Acetyl adenylate CoA ligase AMP-forming, encoded by USA300HOU_RS14140.
- Acetyl-CoA + Maltose -> Acetyl-maltose + CoA in the cytosol. Maltose O-acetyltransferase (EC 2.3.1.79), encoded by USA300HOU_RS13870.
- D-Glucose <-> Beta-D-Glucose in the cytosol. Alpha-D-Glucose 1-epimerase, encoded by USA300HOU_RS12655.
- (S)-2-Acetolactate + H+ <-> R Acetoin + CO2 in the cytosol. Acetolactate decarboxylase (EC 4.1.1.5), encoded by USA300HOU_RS14095 or USA300HOU_RS11960.
- Arbutin 6-phosphate + H2O -> Beta D glucose 6 phosphate + Hydroquinone in the cytosol. Arbutin 6-phosphate glucohydrolase, encoded by USA300HOU_RS01380.
- 4-Aminobutanal + H2O + NADP+ -> 4-Aminobutanoate + 2 H+ + NADPH in the cytosol. 4-Aminobutyraldehyde:NAD+ oxidoreductase (EC 1.2.1.3), encoded by USA300HOU_RS11455.
- N-Acetylneuraminate <-> N-Acetyl-D-mannosamine + Pyruvate in the cytosol. N-Acetylneuraminate lyase (EC 4.1.3.3), encoded by USA300HOU_RS01675.
- N-Acetyl-D-mannosamine + ATP -> N-Acetyl-D-mannosamine 6-phosphate + ADP in the cytosol. N-acetyl-D-mannosamine kinase, encoded by USA300HOU_RS04115.
- N-Acetyl-D-mannosamine 6-phosphate <-> N-Acetyl-D-glucosamine 6-phosphate in the cytosol. N-acetylmannosamine 6-phosphate epimerase (EC 5.1.3.9), encoded by USA300HOU_RS01690.
- 2-Oxoglutarate + D-Alanine <-> D-Glutamate + Pyruvate in the cytosol. D-alanine transaminase (EC 2.6.1.21), encoded by USA300HOU_RS09295.
- L-Alanine + H2O + NAD+ -> H+ + NADH + Ammonium + Pyruvate in the cytosol. L-alanine dehydrogenase (EC 1.4.1.1), encoded by USA300HOU_RS07360 or USA300HOU_RS09065.
- Methanol + NAD+ <-> Formaldehyde + H+ + NADH in the cytosol. Alcohol dehydrogenase (methanol) (EC 1.1.1.244), encoded by USA300HOU_RS06785.
- Formaldehyde + D-Ribulose 5-phosphate <-> Arabino-3-hexulose-6-P in the cytosol. Ribulose-5-P Synthetase, encoded by USA300HOU_RS02990.
- Acetaldehyde + H2O + NAD+ -> Acetate + 2 H+ + NADH in the cytosol. Aldehyde dehydrogenase (acetaldehyde, NAD) (EC 1.2.1.3, 1.2.1.5), encoded by USA300HOU_RS11455.
- Acetate + ATP + H+ -> Acetyl adenylate + Diphosphate in the cytosol. Acetate CoA ligase AMP-forming, encoded by USA300HOU_RS14140.
- Acetamide + H2O -> Acetate + Ammonium in the cytosol. Amidase (EC 3.5.1.4), encoded by USA300HOU_RS10950 or USA300HOU_RS07655.
- Betaine aldehyde + H2O + NAD+ -> Glycine betaine + 2 H+ + NADH in the cytosol. Betaine-aldehyde dehydrogenase (EC 1.2.1.8), encoded by USA300HOU_RS14160.
- Betaine aldehyde + H2O + NADP+ -> Glycine betaine + 2 H+ + NADPH in the cytosol. Betaine-aldehyde dehydrogenase (EC 1.2.1.8), encoded by USA300HOU_RS14160.
- Cellobiose + H2O <-> D-Glucose 6-phosphate + D-Glucose in the cytosol. Beta-glucoside kinase, encoded by USA300HOU_RS01380.
- D-Glucose 6-phosphate -> Beta D glucose 6 phosphate in the cytosol. Glucose 6 phosphate isomerase (EC 5.3.1.9, 5.1.3.15), encoded by USA300HOU_RS04775.
- ATP + D-Glucose -> ADP + D-Glucose 6-phosphate in the cytosol. Hexokinase (D-glucose:ATP), encoded by USA300HOU_RS08260.
- H2O + Maltose <-> 2 D-Glucose in the cytosol. Alpha glucosidase (EC 3.2.1.20), encoded by USA300HOU_RS08055.
- Dihydroxyacetone + Phosphoenolpyruvate -> Dihydroxyacetone phosphate + Pyruvate in the cytosol. Dihydroxyacetone phosphotransferase (EC 2.7.1.121), encoded by USA300HOU_RS03520 and USA300HOU_RS03525 and USA300HOU_RS03515.
- Dihydroneopterin <-> 6-hydroxymethyl dihydropterin + Glycolaldehyde in the cytosol. Dihydroneopterin aldolase reversible (EC 4.1.2.25), encoded by USA300HOU_RS02640.
- Glycolaldehyde + H2O + NAD+ -> Glycolate + 2 H+ + NADH in the cytosol. Glycolaldehyde dehydrogenase (EC 1.2.1.21), encoded by USA300HOU_RS11455.
- H2O + Sucrose 6-phosphate -> D-Fructose + D-Glucose 6-phosphate in the cytosol. Beta-fructofuranosidase (EC 3.2.1.26), encoded by USA300HOU_RS10990.
- ATP + D-Fructose -> ADP + D-Fructose 6-phosphate in the cytosol. Hexokinase (D-fructose:ATP), encoded by USA300HOU_RS10985.
- H2O + Raffinose <-> D-Fructose + Melibiose in the cytosol. Raffinose hydrolyzing enzyme (EC 3.2.1.26), encoded by USA300HOU_RS10990.
- NAD+ + D-Sorbitol <-> D-Fructose + H+ + NADH in the cytosol. D sorbitol dehydrogenase  D fructose producing (EC 1.1.1.14, 1.1.1.15), encoded by USA300HOU_RS01290 or USA300HOU_RS01300.
- ATP + D-Fructose 1-phosphate -> ADP + D-Fructose 1,6-bisphosphate + H+ in the cytosol. Fructose-1-phosphate kinase (EC 2.7.1.56), encoded by USA300HOU_RS03775.
- D-Glyceraldehyde + H2O + NAD+ <-> (R)-Glycerate + 2 H+ + NADH in the cytosol. D-Glyceraldehyde dehydrogenase (EC 1.2.1.3), encoded by USA300HOU_RS11455.
- GTP + H2O -> Formamidopyrimidine nucleoside triphosphate in the cytosol. GTP 7 8-8 9-dihydrolase, encoded by USA300HOU_RS02970.
- Formamidopyrimidine nucleoside triphosphate + H2O <-> Formate + H+ + Triaminopyrimidine triphosphate in the cytosol. Formamidopyrimidine nucleoside triphosphate 7 8-8 9-dihydrolase, encoded by USA300HOU_RS02970.
- Formate + NAD+ -> CO2 + NADH in the cytosol. Formate dehydrogenase (EC 1.2.1.2), encoded by USA300HOU_RS00935.
- Triaminopyrimidine triphosphate <-> 2 5-Diamino-6-5'-triphosphoryl-3' 4'-trihydroxy-2'-oxopentyl- amino-4-oxopyrimidine in the cytosol. GTP 7 8-8 9-dihydrolase, encoded by USA300HOU_RS02970.
- 2 5-Diamino-6-5'-triphosphoryl-3' 4'-trihydroxy-2'-oxopentyl- amino-4-oxopyrimidine -> 2-Amino-4-hydroxy-6-(erythro-1,2,3-trihydroxypropyl)dihydropteridine triphosphate + H2O in the cytosol. 2-Amino-4-hydroxy-6-erythro-1 2 3-trihydroxypropyl, encoded by USA300HOU_RS02970.
- 2-Amino-4-hydroxy-6-(erythro-1,2,3-trihydroxypropyl)dihydropteridine triphosphate <-> 6-Pyruvoyl-5,6,7,8-tetrahydropterin + H+ + Inorganic triphosphate in the cytosol. 6-pyruvoyltetrahydropterin synthase, encoded by USA300HOU_RS03840.
- D-Glucuronate <-> D-Fructuronate in the cytosol. Glucuronate isomerase (D-glucuronate) (EC 5.3.1.12), no gene assigned.
- D-Mannonate + NAD+ <-> D-Fructuronate + H+ + NADH in the cytosol. Mannonate oxidoreductase (EC 1.1.1.57), no gene assigned.
- H2O + L-Lactaldehyde + NAD+ -> 2 H+ + L-Lactate + NADH in the cytosol. Lactaldehyde dehydrogenase (EC 1.2.1.22), encoded by USA300HOU_RS00890.
- H2O + 1D-myo-Inositol 3-phosphate -> H+ + Myo-Inositol + Phosphate in the cytosol. Myo-inositol 3-phosphatase, encoded by USA300HOU_RS12510.
- H2O + 1D-myo-Inositol 4-phosphate -> H+ + Myo-Inositol + Phosphate in the cytosol. Myo-inositol 4-phosphatase, encoded by USA300HOU_RS12510.
- D-Mannitol 1-phosphate + NAD+ -> D-Fructose 6-phosphate + H+ + NADH in the cytosol. Mannitol-1-phosphate 5-dehydrogenase (EC 1.1.1.17), encoded by USA300HOU_RS11645.
- H2O + Maltotriose -> D-Glucose + Maltose in the cytosol. Maltodextrin glucosidase (maltotriose) (EC 3.2.1.20), no gene assigned.
- H+ + Maltose + Protein N(pi)-phospho-L-histidine <-> Maltose 6'-phosphate + A [protein]-L-histidine in the cytosol. Protein-Npai-phosphohistidine sugar Npai-phosphotransferase, encoded by USA300HOU_RS07270.
- H+ + L-xylo-hex-3-ulonolactone + Protein N(pi)-phospho-L-histidine <-> L-ascorbate-6-phosphate + A [protein]-L-histidine in the cytosol. Rxn07486, encoded by USA300HOU_RS01760.
- D-Mannonate -> 2-Dehydro-3-deoxy-D-gluconate + H2O in the cytosol. D-mannonate hydrolyase (EC 4.2.1.8), no gene assigned.
- 2-Dehydro-3-deoxy-D-gluconate + ATP -> 2-Dehydro-3-deoxy-D-gluconate 6-phosphate + ADP + H+ in the cytosol. 2-dehydro-3-deoxygluconokinase (EC 2.7.1.45, 2.7.1.178), no gene assigned.
- H2O + NADP+ + D-Nopaline -> 2-Oxoglutarate + L-Arginine + H+ + NADPH in the cytosol. D-nopaline dehydrogenase (EC 1.5.1.19), encoded by USA300HOU_RS12455.
- ATP + D-Gluconate -> 6-Phospho-D-gluconate + ADP in the cytosol. Gluconokinase, encoded by USA300HOU_RS13575.
- 2-Phosphoglycolate + H2O -> Glycolate + H+ + Phosphate in the cytosol. Phosphoglycolate phosphatase, encoded by USA300HOU_RS04600 or USA300HOU_RS03000.
- H2O + NADP+ + Octopine -> L-Arginine + H+ + NADPH + Pyruvate in the cytosol. D-octopine dehydrogenase, encoded by USA300HOU_RS12455.
- D-Mannose 1-phosphate <-> D-Mannose 6-phosphate in the cytosol. Phosphomannomutase (EC 5.4.2.8), encoded by USA300HOU_RS13500.
- D-Mannose 6-phosphate -> D-Fructose 6-phosphate in the cytosol. Mannose-6-phosphate isomerase (EC 5.3.1.8), encoded by USA300HOU_RS11570 or USA300HOU_RS14360.
- ATP + D-Ribose -> ADP + H+ + Alpha-D-Ribose 5-phosphate in the cytosol. Ribokinase (EC 2.7.1.15), encoded by USA300HOU_RS01400.
- Alpha-D-Ribose 1-phosphate <-> Alpha-D-Ribose 5-phosphate in the cytosol. Phosphopentomutase (EC 5.4.2.7, 5.4.2.2), encoded by USA300HOU_RS00735.
- ATP + Alpha-D-Ribose 5-phosphate <-> AMP + H+ + 5-Phospho-alpha-D-ribose 1-diphosphate in the cytosol. Phosphoribosylpyrophosphate synthetase (EC 2.7.6.1), encoded by USA300HOU_RS02560.
- H+ + Nicotinate + 5-Phospho-alpha-D-ribose 1-diphosphate <-> Nicotinate D-ribonucleotide + Diphosphate in the cytosol. NAPRTase (rev) (EC 2.4.2.11), encoded by USA300HOU_RS10390.
- ATP + H+ + Nicotinate D-ribonucleotide <-> Deamino-NAD+ + Diphosphate in the cytosol. Nicotinate-nucleotide adenylyltransferase (EC 2.7.7.18, 2.7.7.1), encoded by USA300HOU_RS08495.
- ATP + Deamino-NAD+ + Ammonium -> AMP + NAD+ + Diphosphate in the cytosol. NAD synthase (nh3), encoded by USA300HOU_RS10385.
- ATP + D-Ribose -> ADP + Alpha-D-Ribose 5-phosphate in the cytosol. Ribokinase reversible, encoded by USA300HOU_RS01400.
- Sedoheptulose 7-phosphate <-> D-Glycero-D-manno-heptose 7-phosphate in the cytosol. Sedoheptulose 7-phosphate isomerase (EC 5.3.1.28), encoded by USA300HOU_RS01685.
- 2 H+ + NADH + O2 + Salicylate -> Catechol + CO2 + H2O + NAD+ in the cytosol. Salicylate NADH oxygen oxidoreductase 1-hydroxylating, encoded by USA300HOU_RS12480.
- Catechol + O2 -> 2-Hydroxymuconate semialdehyde + H+ in the cytosol. Catechol oxygen 2 3-oxidoreductasedecyclizing, encoded by USA300HOU_RS13675.
- H2O + Alpha,alpha'-Trehalose 6-phosphate -> D-Glucose 6-phosphate + D-Glucose in the cytosol. Trehalose-6-phosphate hydrolase (EC 3.2.1.93, 3.2.1.122), encoded by USA300HOU_RS02395.
- H2O + Sucrose -> D-Fructose + D-Glucose in the cytosol. Sucrose hydrolyzing enzyme (EC 3.2.1.26, 3.2.1.10, 2.4.1.9, 2.4.1.10, 3.2.1.48, 3.2.1.20, 2.4.1.4), encoded by USA300HOU_RS10990.
- D-ribitol 5-phosphate + NAD+ <-> H+ + NADH + D-Ribulose 5-phosphate in the cytosol. D-Ribitol-5-phosphate NAD 2-oxidoreductase, encoded by USA300HOU_RS01330.
- H+ + NADPH + D-Ribulose 5-phosphate -> D-ribitol 5-phosphate + NADP+ in the cytosol. D-Ribitol-5-phosphate NADP 2-oxidoreductase, encoded by USA300HOU_RS01330.

Subsystem: Carbohydrate Metabolism